Different structural types of chalcones primarily target different components of canonical NFKB pathway
Molecular Targeted Approaches to Cancer Therapy and Prevention Using Chalcones. Danielle D. Jandial, et al. Curr Cancer Drug Targets. ;14(2):181-200. PMC4107204, Fig. (2)

Different structural types of chalcones primarily target different components of canonical NF-κB pathway. (a) Stercurensin inhibits the formation of TAK1/TAK1 complex; (b) 3-Hydroxy-4,3′,4′,5′-Tetramethoxychalcone conjugates the lysine residuals of IKK β and block IKK β activity; (c) 4′-hydroxy chalcone inhibits the proteasomal activity and stabilize IκBα; (d) Bichalcones inhibits NF-κB subunits p50/p65 nuclear translocation

Automatic matches of the figure's words to Homo sapiens gene names (unchecked): TNF, NFKBIA, NFKB1, IKBKB
